Regulon: YbfI regulon
Organism: Bacillus licheniformis DSM 13
Source: RegPrecise 3
Regulator type: Transcription factor
Size: 4 genes in 1 operons
Method: comparative genomics reconstruction; positions are relative to the first gene's start codon
Biological process: Drug resistance
Regulator family: AraC
Regulator locus tag: BLi00253, BLi00252
Regulog: YbfI - Bacillales

Regulated operons:
Operon ybfI-ybfI-ybfH-BLi00250
  Site: GCAACATCA-(1)-ACAAGAAAT at -69 (score 7.2)
  ybfI (BLi00253): Transcriptional regulator, AraC family
  ybfI (BLi00252): Transcriptional regulator, AraC family
  ybfH (BLi00251): Permease of the drug/metabolite transporter (DMT) superfamily
  BLi00250: Hypothetical protein
